Pathway figure: Deep mRNA Sequencing for In Vivo Functional Analysis of Cardiac Transcriptional Regulators: Application to GAq
Paper: Deep mRNA Sequencing for In Vivo Functional Analysis of Cardiac Transcriptional Regulators: Application to Gαq. SJ Matkovich, et al. Circ Res. ;106(9):1459-1467. PMC2891025, F6
Text mining of the figure suggests these Homo sapiens genes: NPPB, NPPA, MYOM2, MEF2C, CASQ2, ABRA, ANKRD1, ACTA1, NRAP, LAMB2, HSPB6, ENAH, CORO2B, ITGA9, VCL, E2F1, PRMT2, COL15A1, CKAP4, BTG2, EGFR, NFATC2, RCAN1
Text mining of the figure suggests these Mus musculus genes: Nppb, Nppa, Myom2, Mef2c, Casq2, Abra, Ankrd1, Acta1, Nrap, Lamb2, Hspb6, Enah, Coro2b, Itga9, Vcl, E2f1, Prmt2, Col15a1, Ckap4, Btg2, Egfr, Nfatc2, Rcan1

Caption: Ingenuity Pathways Analysis software (http://www.ingenuity.com) was used to depict potential signaling pathways between (A) high-abundance and (B) low-abundance, Gαq-regulated gene products. Lines with arrowheads, molecule acts on a target; lines without arrowheads, binding only. Solid lines, direct interaction; dotted lines, indirect interaction. Blue background, high-abundance genes; green background, low-abundance genes; white background, member of signaling pathway but not regulated in Gαq hearts.
